yybP-ykoY regulon
Leuconostoc mesenteroides subsp. mesenteroides ATCC 8293, RegPrecise 3

Regulator family: RF00080
Regulog: yybP-ykoY - Lactobacillaceae
Regulator type: RNA regulatory element
Size: 1 genes in 1 operons
Method: comparative genomics reconstruction; positions are relative to the first gene's start codon

Regulated operons:
- atcL. Element: GTTAATTTCTGAGGG... at -207 (score 36.6). Genes: atcL (LEUM_0434): Calcium-transporting ATPase (EC 3.6.3.8).
